Organism: Bos taurus
Type: enzyme
EC: 3.6.5.2
General function: Involved in GTP binding
Specific function: Plasma membrane-associated small GTPase which cycles between an active GTP-bound and inactive GDP-bound state. In active state binds to a variety of effector proteins to regulate cellular responses, such as secretory processes, phagocytose of apoptotic cells and epithelial cell polarization. Augments the production of reactive oxygen species (ROS) by NADPH oxidase (By similarity).

## Associated metabolites
NADPH

Protein: Ras-related C3 botulinum toxin substrate 2 (gene RAC2, UniProt Q9TU25, BMDBP02248)